# Glycine receptor subunit beta (gene GLRB, UniProt P48167, HMDBP08219, locus 4q31.3); also called Glycine receptor 58 kDa subunit

Organism: Homo sapiens
Location: Cell membrane; Multi-pass membrane protein; Multi-pass membrane protein; Cell junction; synapse; postsynaptic cell membrane
General function: Involved in extracellular-glycine-gated chloride channel activity
Specific function: The glycine receptor is a neurotransmitter-gated ion channel. Binding of glycine to its receptor increases the chloride conductance and thus produces hyperpolarization (inhibition of neuronal firing)
Domains: Neur_chan_LBD (PF02931), Neur_chan_memb (PF02932)

## Associated metabolites
Chloride ion; Glycine (PMID 16884688); Lindane (PMID 12614680, 20600211)

## Gene Ontology
Component: cell part; membrane; membrane part; postsynaptic membrane; intrinsic to membrane; integral to membrane
Function: extracellular-glycine-gated chloride channel activity; inhibitory extracellular ligand-gated ion channel activity; extracellular ligand-gated ion channel activity; ligand-gated ion channel activity; ion channel activity; ion transmembrane transporter activity; substrate-specific transmembrane transporter activity; transmembrane transporter activity; transporter activity
Process: inorganic anion transport; anion transport; ion transport; transport; chloride transport; establishment of localization

## References
PMID 14702039, PMID 15489334, PMID 8717357, PMID 9676428, PMID 11929858